Histidine metabolism in an organism that the file does not name
Subsystem of OptFlux repository model iCyj826, a genome-scale metabolic model of an organism that the file does not name. It holds 10 reactions and 10 genes.
The model file names no subsystems; reactions are grouped by the subsystem or pathway that their identifiers have in BiGG, VMH, KEGG or MetaCyc, so a group may be only a fragment of its pathway.

reaction | equation | compartment | EC | gene rule | PMID
1-(5-Phospho-D-ribosyl)-ATP:pyrophosphate phosphoribosyl-transferase | ATP + PRPP => PPi + Phosphoribosyl-ATP | cytosol | 2.4.2.17 | Cyan7822_1885 and Cyan7822_1060 | -
Phosphoribosyl-ATP pyrophosphohydrolase | H2O + Phosphoribosyl-ATP => H+ + PPi + Phosphoribosyl-AMP | cytosol | 3.6.1.31 | Cyan7822_2827 | -
1-(5-phospho-D-ribosyl)-AMP 1,6-hydrolase | H2O + H+ + Phosphoribosyl-AMP => phosphoribosylformiminoaicar-phosphate | cytosol | 3.5.4.19 | Cyan7822_2827 | -
N-(5'-Phospho-D-ribosylformimino)-5-amino-1- | phosphoribosylformiminoaicar-phosphate => phosphoribulosylformimino-AICAR-phosphate | cytosol | 5.3.1.16 | Cyan7822_1507 | -
Imidazole-glycerol-3-phosphate synthase | L-Glutamine + phosphoribulosylformimino-AICAR-phosphate => L-Glutamate + H+ + D-erythro-imidazol-glycerol-phosphate + AICAR | cytosol | 2.4.2.-, 4.1.3.-, 4.3.2.10 | Cyan7822_5409 and Cyan7822_0076 | -
5-Amino-2-oxopentanoate:2-oxoglutarate aminotransferase | L-Glutamate + imidazole acetol-phosphate => 2-Oxoglutarate + H+ + L-histidinol-phosphate | cytosol | 2.6.1.9 | Cyan7822_5578 | -
L-Histidinol-phosphate phosphohydrolase | H2O + L-histidinol-phosphate => H+ + Phosphate + L-Histidinol | cytosol | 3.1.3.15 | Cyan7822_5576 | -
L-Histidinol:NAD+ oxidoreductase | NAD + L-Histidinol <=> NADH + H+ + L-Histidinal | cytosol | 1.1.1.23 | Cyan7822_2269 or Cyan7822_5327 | -
L-Histidinal:NAD+ oxidoreductase | H2O + NAD + L-Histidinal => NADH + 2 H+ + L-Histidine | cytosol | 1.1.1.23 | Cyan7822_2269 or Cyan7822_5327 | -
D-erythro-1-(Imidazol-4-yl)glycerol 3-phosphate hydro-lyase | H+ + D-erythro-imidazol-glycerol-phosphate => H2O + imidazole acetol-phosphate | cytosol | 4.2.1.19 | Cyan7822_5576 | -